Causal activity model. Organism: Mus musculus.

1. activity of Dkk1 [PMID 17360443]
   part of: negative regulation of canonical Wnt signaling pathway [PMID 17360443]
2. activity of Nog [PMID 17360443]
   part of: negative regulation of BMP signaling pathway [PMID 17360443]

Gene products: Dkk1, Nog

Model: Wnt and Bmp inhibitors